# (S)-squalene-2,3-epoxide hydro-lyase (dammarenediol-II forming)
KEGG reaction R09701

Equation:
Dammarenediol-II <=> (S)-2,3-Epoxysqualene + H2O

Compounds:
H2O (C00001, H2O)
(S)-2,3-Epoxysqualene (C01054, C30H50O)
Dammarenediol-II (C19829, C30H52O2)

Substrate-product pairs:
(S)-2,3-Epoxysqualene / Dammarenediol-II (RC02611)

Pathways:
Sesquiterpenoid and triterpenoid biosynthesis (map00909)
Biosynthesis of various plant secondary metabolites (map00999)
Biosynthesis of secondary metabolites (map01110)

Enzymes:
dammarenediol II synthase (EC 4.2.1.125)

Orthologs:
dammarenediol II synthase (DDS, K15817)

Cross-references:
RHEA: 30858
